L-tryptophan biosynthesis in Burkholderia orbicola (strain AU 1054)

Class: Amino-acid biosynthesis

Sub-pathway: L-tryptophan from chorismate
Step 2 of 5: Anthranilate phosphoribosyltransferase, gene trpD (Bcen_2573), UniProt Q1BSD3, EC 2.4.2.18
  N-(5-phospho-beta-D-ribosyl)anthranilate + diphosphate = 5-phospho-alpha-D-ribose 1-diphosphate + anthranilate [RHEA:11768]
  Cofactors: Mg(2+)
  Evidence for the pathway: by sequence model
Step 4 of 5: Indole-3-glycerol phosphate synthase, gene trpC (Bcen_2574), UniProt Q1BSD2, EC 4.1.1.48
  1-(2-carboxyphenylamino)-1-deoxy-D-ribulose 5-phosphate + H(+) = (1S,2R)-1-C-(indol-3-yl)glycerol 3-phosphate + CO2 + H2O [RHEA:23476]
  Evidence for the pathway: by sequence model
Step 5 of 5: Tryptophan synthase alpha chain, gene trpA (Bcen_4407), UniProt Q1BM66, EC 4.2.1.20
  (1S,2R)-1-C-(indol-3-yl)glycerol 3-phosphate + L-serine = D-glyceraldehyde 3-phosphate + L-tryptophan + H2O [RHEA:10532]
  Function: The alpha subunit is responsible for the aldol cleavage of indoleglycerol phosphate to indole and glyceraldehyde 3-phosphate.
  Evidence for the pathway: by sequence model
